Glycerophospholipid metabolism in Staphylococcus aureus (strain Mu50 / ATCC 700699)

Class: Membrane lipid metabolism

Member: Glycerol-3-phosphate dehydrogenase [NAD(P)+], gene gpsA (SAV1474), UniProt P64190, EC 1.1.1.94
  dihydroxyacetone phosphate + NADH + H(+) => sn-glycerol 3-phosphate + NAD(+) [RHEA:11092]
  dihydroxyacetone phosphate + NADPH + H(+) => sn-glycerol 3-phosphate + NADP(+) [RHEA:11096]
  Location: Cytoplasm
  Function: Catalyzes the reduction of the glycolytic intermediate dihydroxyacetone phosphate (DHAP) to sn-glycerol 3-phosphate (G3P), the key precursor for phospholipid synthesis.
  Evidence for the pathway: by sequence model
Member: Heptaprenylglyceryl phosphate synthase, gene pcrB (SAV1906), UniProt Q931N1, EC 2.5.1.n9
  sn-glycerol 1-phosphate + all-trans-heptaprenyl diphosphate = 3-heptaprenyl-sn-glycero-1-phosphate + diphosphate [RHEA:33495]
  Cofactors: Mg(2+)
  Evidence for the pathway: by sequence model
